Inhibition, Mitochondrial Electron Transport Chain Complexes leads to Increase, Oxidative Stress
Key event relationship 3241, AOP-Wiki
Upstream event: Inhibition, Mitochondrial Electron Transport Chain Complexes
Downstream event: Increase, Oxidative Stress

Part of:
- Inhibition of mitochondrial electron transport chain (ETC) complexes leading to kidney toxicity (AOP 437)

Description:
Reactive oxygen species (ROS) are molecules such as hydrogen peroxide and superoxide, which are highly reactive and are able to oxidize many of the cellular components they interact with (Zhao et al., 2019). Mitochondrial electron transport chain inhibition results in the increased formation of ROS, lipid peroxidation, and protein peroxidation (Shaki et al., 2012; Huerta-García et al., 2014). GSH and other antioxidants are also oxidized by the excess formation of ROS, resulting in an imbalance in the antioxidant and ROS levels (Shaki et al., 2012). These processes are all components of oxidative stress (Shaki et al., 2012; García-Niño et al., 2013; Ma et al., 2017).

Biological plausibility:
The biological plausibility for this KER is moderate, as some specific stressors showed the dependent change in both events, however there was an inconsistency with one article where KE1 preceded the MIE.
ROS formation occurs mainly in the mitochondria of a cell, specifically by the complexes of the electron transport chain (ETC) (Zhao et al., 2019; Yu et al., 2021; Shaki et al., 2012; Huerta-García et al., 2014). ROS formation is the result of the leaking of electrons from the ETC, which can then interact with oxygen molecules to form hydrogen peroxide and superoxide (Zhao et al., 2019). In particular the superoxide anion is created as a result of the reaction of oxygen with the iron-sulfur centers in complexes I and III (Kruidering et al., 1997). This is a normal function of the mitochondria when ROS formation is only produced at very low levels, as ROS molecules are involved in signalling pathways within the cell (Zhao et al., 2019). These molecules are then scavenged in the cell by antioxidants in order to maintain a balance of ROS levels in the cell (Kruidering et al., 1997, Zhao et al., 2019). However, complex inhibition in the ETC results in a disrupted electron flow and therefore leads to an increased incidence of electron leakage (Zhao et al., 2019). Complex I and III in particular are considered to be the most common sites of ROS formation within the mitochondria (Zhao et al., 2019, Kuridering et al., 1997, Shaki et al., 2012). Superoxide and hydrogen peroxide molecules then further the increase of oxidative stress by oxidizing lipid molecules and protein molecules while depleting antioxidant molecules (Shaki et al., 2012; Santos et al., 2007).

Empirical evidence:
Dose concordance
Very few studies have been done to assess the dose concordance between mitochondrial electron transport chain inhibition and increased oxidative stress.
One article detailed the inhibition of complexes I through IV as well as the incidence of ROS formation all at varying concentrations of silver used to treat rat liver mitochondria (Miyayama et al., 2013). They found that inhibition of every complex occurred at a dosage of 0.01 μM while ROS formation did not occur until treatment with 0.1 μM. Similar results were reported in a study of lead treatment on rat livers, which found that mitochondrial electron transport complexes I to IV were all significantly inhibited by 10 μM treatment with lead, while GSH content was not significantly decreased before treatment with 40 μM (Ma et al., 2017). More research will be required to assess the dose concordance for the relationship between ETC inhibition and increased oxidative stress.
Temporal concordance
There are few studies regarding the time concordance for the relationship between ETC inhibition and increased oxidative stress. Results from a study of the effects of cisplatin on pig kidney mitochondria showed that mitochondrial electron transport chain inhibition of complexes III and IV occurred after 20 minutes of treatment with 100 μM of cisplatin, while ROS production did not begin until 40 min post-treatment with 100 μM (Kruidering et a., 1997). Another study found that complex I activity in rat liver mitochondria treated with chromium was significantly inhibited as early as 24 hours after treatment, while antioxidant activity was not inhibited until 48 hours after treatment for SOD, CAT, GR, and GST (García-Niño et al., 2013). Further research will be necessary to definitively confirm that ETC inhibition occurs before increased oxidative stress.
Incident concordance
There are some studies which are able to show incident concordance but lack information regarding different doses or time periods being examined. One study showed that inhibition of the mitochondrial ETC complexes after 12 weeks of arsenic treatment in rat brains caused a decrease of 42% in complex I activity, 32% in complex II activity, and 35% in complex IV, resulting in an overall mitochondrial ETC inhibition of 37% (Prakash, Soni, and Kumar, 2015). Meanwhile ROS generation after the same treatment length was only increased by 35% (Prakash, Soni, and Kumar, 2015).
Other evidence
There were also some studies which showed that significant perturbation of the MIE would also induce KE1. One such article showed dose-dependant inhibition of the mitochondrial ETC complexes I and III and then showed the induction of ROS occurring at a concentration above the IC50 value for complex III by lead (Wang et al., 2009). Another example of this was a study which showed the inhibition of complexes II, II-III and IV when rat kidneys were treated acutely with 10 nm gold nanoparticles, which then led to an increase in lipid peroxidation (Ferreira et al., 2015).
Essentiality
While the mitochondrial ETC is commonly accepted to be the main source of ROS production within a cell, metal-catalyzed oxidation can also result in ROS production (Zhao et al., 2019; Shaki et al., 2012). This process is a result of metals interacting with enzymes which produce ROS molecules, such as NADPH-oxidase, uncoupled endothelial nitric oxide synthase (NOS), and xanthine oxidase (Li et al., 2013). However, the ROS molecules that result from this would then go on to perturb the mitochondrial ETC and enter the positive feedback loop of ETC inhibition leading to oxidative stress which then causes further ETC inhibition (Li et al., 2013). Other articles also cite elevated inner membrane potential, elevated mitochondrial calcium concentration, and nitric oxide levels all playing roles as regulators of mitochondrial ROS production, with a possibility that lipid oxidation products are also exogenous stimulators of mitochondrial production (Huerta-García et al., 2014, Zmijewski et al., 2005).

Uncertainties and inconsistencies:
One of the articles, the Shaki et al.’s 2012 article, did not show dose concordance for this KER when using uranium as a treatment, as oxidative stress was induced before mitochondrial electron transport chain inhibition occurred, at 50 and 100 μM respectively.

Known modulating factors:
There are no known modulating factors.

Response-response relationship:
There are currently no articles detailing the response-response relationship between the inhibition of the mitochondrial ETC and an increase in oxidative stress. Further studies will need to be conducted in order to determine a response-response relationship.

Time scale:
There are currently not enough articles which investigate the time-scale over which inhibition of the mitochondrial ETC occurs and instigates oxidative stress and further research must therefore be conducted to identify the time-scale for this relationship.

Feedback loops:
There is a known feedback loop which influences this key event relationship. Inhibition of the mitochondrial electron transport chain results in increased oxidative stress, which in turn further inhibits the mitochondrial electron transport chain (Guo et al., 2013). The molecular basis behind this is that the ROS molecules are damaging to the macromolecules, such as DNA, proteins, and lipids that they interact with in the mitochondria (Guo et al., 2013). Unrepaired damage to mitochondrial DNA, which is known to be more sensitive than nuclear DNA to ROS molecules due to proximity to the ETC, leads to defective complex I and III function and results in increased reduction of oxygen to it’s reactive forms (Guo et al., 2013; Gonzalez-Hunt et al., 2018). Similarly, damage to the mitochondrial DNA coding for other critical proteins for electron transport can lead to further generation of ROS molecules, all leading to a cycle of ROS molecule generation and organelle dysfunction which ultimately results in the induction of apoptosis (Guo et al., 2013).

Taxonomic applicability:
The domain of applicability pertains to only eukaryotic organisms, as prokaryotic organisms do not have mitochondria (Lynch and Marinov, 2017).

References:
Ferreira, G. K., Cardoso, E., Vuolo, F. S., Michels, M., Zanoni, E. T., Carvalho-Silva, M., . . .
Paula, M. M. S. (2015). Gold nanoparticles alter parameters of oxidative stress and
energy metabolism in organs of adult rats. Biochem. Cell Biol., 93, 548-557. doi:10.1139/bcb-2015-0030
García-Niño, W. R., Tapia, E., Zazueta, C., Zatarain-Barrón, Z. L., Hernández-Pando, R., Vega-
García, C. C., & Pedraza-Chaverrí, J. (2013). Curcumin pretreatment prevents potassium dichromate-induced hepatotoxicity, oxidative stress, decreased respiratory complex I activity, and membrane permeability transition pore opening. Evidence-Based Complementary and Alternative Medicine, (424692), 1-19. doi:10.1155/2013/424692
Gonzalez-Hunt, C. P., Wadhawa, M., Sanders, L. H. (2018). DNA damage by oxidative stress:
Measurement strategies for two genomes. Current Opinion in Toxicology, 7, 87-94. ISSN 2468-2020. doi:10.1016/j.cotox.2017.11.001.
Guo, C., Sun, L., Chen, X., & Zhang, D. (2013). Oxidative stress, mitochondrial damage and
neurodegenerative diseases. Neural Regen Rex, 8(21), 2003-2014. doi:0.3969/j.issn.1673-5374.2013.21.009
Huerta-García, E., Perez-Arizti, J. A., Marquez-Ramirez, S. G., Delgado-Buenrostro, N. L.,
Chirino, Y. I., Iglesias, G. G., & Lopez-Marure, R. (2014). Titanium dioxide nanoparticles induce strong oxidative stress and mitochondrial damage in glial cells. Free Radical Biology and Medicine, 73, 84-94. doi:10.1016/j.freeradbiomed.2014.04.026
Kruidering, M., Van De Water, B., De Heer, E., Mulder, G. J., & Nagelkerke, J. F. (1997).
Cisplatin-induced nephrotoxicity in porcine proximal tubular cells: Mitochondrial dysfunction by inhibition of complexes I to IV of the respiratory chain. The Journal of Pharmacology and Experimental Therapeutics, 280(2), 638-649.
Li, X., Fang, P., Mai, J., Choi, E. T., Wang, H., & Yang, X. (2013). Targeting mitochondrial
reactive oxygen species as novel therapy for inflammatory diseases and cancers. Journal of Hematology and Oncology, 6(19), 1-19. doi:10.1186/1756-8722-6-19
Lynch, M., & Marinov, G. K. (2017). Membranes, energetics, and evolution across the
prokaryote-eukaryote divide. eLife, 6, e20437. 10.7554/eLife.20437
Ma, L., Liu, J., Dong, J., Xiao, Q., Zhao, J., & Jiang, F. (2017). Toxicity of Pb2+ on rat liver
mitochondria induced by oxidative stress and mitochondrial permeability transition. Toxicol.Res., 6, 822. doi:10.1039/c7tx00204a
Miyayama, T., Arai, Y., Suzuki, N., & Hirano, S. (2013). Mitochondrial electron transport is
inhibited by disappearance of metallothionein in human bronchial epithelial cells follwoing exposure to silver nitrate. Toxicology, 305, 20-29. doi:10.1016/j.tox.2013.01.004
Prakash, C., Soni, M., & Kumar, V. (2015). Biochemical and molecular alterations following
arsenic-induced oxidative stress and mitochondrial dysfunction in rat brain. Biol.Trace Elem.Res., 167, 121-129. doi:10.1007/s12011-015-0284-9
Santos, N. A. G., Catão, C. S., Martins, N. M., Curti, C., Bianchi, M. L. P., & Santos, A. C.
(2007). Cisplatin-induced nephrotoxicity is associated with oxidative stress, redox state unbalance, impairment of energetic metabolism and apoptosis in rat kidney mitochondria. Archives of Toxicology, 81(7), 495-504. doi:10.1007/s00204-006-0173-2
Shaki, F., Hosseini, M. J., Ghazi-Khansari, M., & Pourahmad, J. (2012). Toxicity of depleted
uranium on isolated rat kidney mitochondria. Biochimica Et Biophysica Acta - General Subjects, 1820(12), 1940-1950. doi:10.1016/j.bbagen.2012.08.015
Wang, Y., Fang, J., Leonard, S. S., & Krishna Rao, K. M. (2004). Cadmium inhibits the electron
transfer chain and induces reactive oxygen species. Free Radical Biology and Medicine, 36(11), 1434-1443. doi:10.1016/j.freeradbiomed.2004.03.010
Yu, L., Li, W., Chu, J., Chen, C., Li, X., Tang, W., . . . Xiong, Z. (2021). Uranium inhibits
mammalian mitochondrial cytochrome c oxidase and ATP synthase. Environmental Pollution, 271, 116377. doi:10.1016/j.envpol.2020.116377
Zhao, R., Jiang, S., Zhang, L., & Yu, Z. (2019). Mitochondrial electron transport chain, ROS
generation and uncoupling (review). International Journal of Molecular Medicine, 44(1), 3-15. doi:10.3892/ijmm.2019.4188
Zmijewski, J. W., Landar, A., Watanabe, N., Dickinson, D. A., Noguchi, N., Darley-Usmar, V.
M. (2005). Cell signalling by oxidized lipids and the role of reactive oxygen species in the endothelium. Biochem. Soc. Trans., 33(6),1385–1389. doi:10.1042/BST20051385